SWI3 regulon (part 2 of 2)
Saccharomyces cerevisiae S288c, YEASTRACT+

Systematic name: YJL176C
Product: Swi3p
Targets: 5026 genes: 0 with DNA binding evidence, 5026 with expression evidence, 0 with both
Sign: positive means that the factor raises the gene's expression

YOR365C, SCP1, NUD1, ALD4, GDH1, RDR1, FRE3, FIT3, YOR385W, YOR387C, YOR389W, ATP15, KAR9, DIM1, YPL264C, KEL3, APM1, VIK1, YAH1, RPL36B, GYP5, YPL247C, RBD2, YPL245W, IQG1,
YAR1, RVB2, NSL1, FAS2, USV1, CET1, ALG5, CHP1, MMT2, GRE1, FMP40, FLC1, PCL8, BMS1, CBP3, THI6, LEA1, SRP72, TYW1, PGC1, TPK2, YIG1, CSM4, ETL1, OXR1,
PRM3, NAB3, GUP2, POS5, RTT10, TCO89, TRE1, SPT14, MRPL40, MEX67, MRX4, REV3, ATG29, MLH3, SVS1, CDC60, TGS1, KIP2, ATG5, KES1, FRK1, MKK2, SPP1, ISU1, COX11,
SPO19, TAF14, KAP120, SPC29, MEI5, BEM3, YPL113C, PEX25, CAR1, GDE1, YPL108W, DPC25, SYH1, MSD1, FMP30, INA17, MGR2, MSY1, PNG1, SSU1, GLR1, YDC1, SEC16, MOT1, YPL077C,
GCR1, UBP16, YPL071C, MUK1, BTS1, YPL068C, HTC1, RGL1, CWC27, TIM50, ALD6, MFM1, PDR12, LGE1, LEE1, MNN9, SSN3, ISM1, YPL039W, EGD1, SVL3, PHO85, TRM44, SKS1, RAD1,
ECM23, ULP1, VTC3, CTF19, IRC15, HST2, CIP1, MRPS16, TAF3, RET3, RQC2, CHL1, TFC8, NCR1, AEP3, SNF8, AIM45, SUT2, RPA135, MRX21, CMR3, TIF6, RLF2, ATP20, AGC1,
EAF3, YME1, CCL1, YPR027C, YOP1, NTO1, SRO7, HTS1, VMA13, TIP41, TIF5, PUF2, TAH18, SMK1, TFB4, BRR1, YMC1, JID1, SPE3, YPR071W, NOT5, TKL1, YPR078C, MRL1, DIB1,
SUA7, SRP54, YPR089W, NVJ2, ASR1, RDS3, SYT1, TMH18, SNT309, RPL11A, FHL1, COG4, RPN7, GLD1, DBF20, MRD1, ALE2, RGC1, HOB2, CLB5, THI22, AXL1, YLH47, YPR127W, ANT1,
NAT3, TOM5, RRP15, NOC4, ASN1, YPR147C, NCA2, KRE6, SGV1, RHO1, MRP2, MET16, NUT2, BET2, HDA3, AOS1, SMX3, DPM1, RPO26, MLC2, SKI3, YPR196W, SGE1, ARR1, ARR2,
GDH3, ECM1, GPB2, PEX22, FLC2, OAF1, GEM1, SPC72, BOL3, GCV3, PTA1, ERV46, CLN3, CDC19, YAL037W, RBG1, FUN12, FUN19, PRP45, FRT2, DRS2, MAK16, PMT2, FUN26, CCR4,
ATS1, FUN30, LDS1, DEP1, CYS3, SWC3, SPO7, ERP2, TFC3, NUP60, ERP1, RFA1, SEN34, BUD14, PAU7, DFP1, KTD1, DFP2, PRM9, MST28, YAR064W, PHO11, IMD1, YAR075W, YBL112C,
SRO77, SEA4, ECM21, ATP1, BRN1, MRX3, ROX3, RPL32, SCS22, MAP2, TEL1, HOI1, ALG3, YBL081W, ATG8, ILS1, AAR2, KTI11, AST1, SEF1, PRX1, SKT5, CMC2, SHP1, PTC3,
YBL055C, PIN4, MOH1, YBL044W, FUI1, ERD2, URA7, MRPL16, APL3, YBL036C, POL12, STU1, HEK2, SHE1, YBL029C-A, RPL19B, LSM2, NCL1, PIM1, RFT1, APN2, POP8, PEP1, FUS3, RRN6,
FMT1, LAA2, ALK2, HIR1, LDB7, UTP20, HTA2, HTB2, ECM15, FLR1, HHF1, IPP1, CPP1, KAP104, GAL1, SCO2, OLA1, ETR1, RKM3, RPL4A, PDX3, CSG2, CHS2, FIG1, YBR053C,
YRO2, MRX18, TSC3, AKL1, ORC2, TRM7, YBR062C, CNM1, TAT1, ECM8, SLM4, ECM33, SEC18, UBC4, MIS1, YBR085C-A, TOK1, SRS2, GWT1, DPB11, ARG3, EXO70, TAX4, SCP160, PRY1,
PRY3, ICS3, SMC3, JEM1, UTP18, MPM1, DLS1, MRPL8, COA3, NUP82, BIT61, IKS1, PEP8, YJL052C-A, TDH1, CHM7, YJL043W, NUP192, SNX4, MAD2, VPS53, ECM19, YAL067W-A, YBR196C-A, YBR200W-A,
YBR298C-A, EGO2, YDR003W-A, MHF2, YDR182W-A, YDR194W-A, YDR246W-A, YDR524W-A, LYS20, YDR524C-B, IMP21, YER053C-A, YER078W-A, YER175W-A, YFL041W-A, YGL007C-A, MIN10, YGL006W-A, YGL188C-A, YAR010C, YGR146C-A, LSO2, YGR204C-A, YGR240C-A, YHL009W-B,
YHL015W-A, YHR022C-A, NBL1, YHR212W-A, YIR021W-A, YIR018C-A, MCO6, YJR151W-A, YKL096C-B, YKL068W-A, YLL006W-A, YLR154W-F, RRT15, YLR342W-A, YLR361C-A, YLR466C-B, YMR030W-A, YMR105W-A, GIP2, YMR175W-A, YMR242W-A, YMR247W-A, YMR315W-A, YNL277W-A, YNL097C-A,
YNL067W-B, YNR075C-A, YOL164W-A, YOL155W-A, YOL166W-A, YOL019W-A, YOR011W-A, YOR161C-C, YOR381W-A, YPL152W-A, YPL038W-A, YPR108W-A, YAL016C-B, YAL063C-A, YBR196C-B, AAP1, SUS1, YBL008W-A, YBL101W-B, YBL101W-C, YDR261C-D, YDR261W-B, YLR412C-A, YOR192C-C, YPR159C-A

Microarray analysis - WT vs TF Deletion (indirect evidence; Sanz 2012, PMID 22621902). Strain BY4741. Condition: Grown overnight in YPD liquid media at 220 rpm and 24°C to an OD600 ~ 0.8–1. The culture was refreshed to OD600 = 0.2 in YPD, grown for an additional 2 h. Transcription factor gene deletion. Genes positively regulated (2836):
YAL064W-B, TDA8, FLO9, YBR090C, PHO3, PHO5, PBY1, RXT2, YBR096W, VPS15, FES1, SIF2, SND3, IML3, AIM3, ALG1, CYC8, MUD1, GRS1, MRPL36, TFC1, PTC4, ATG14, HSL7, CKS1,
MEC1, YBR137W, IRA1, BMT2, SUP45, MRPS9, ARA1, APD1, SPP381, RIB7, ICS2, AMN1, IFA38, EXO5, UBS1, TYR1, PEX32, NPL4, SEC66, SMY2, SWD3, ECM31, FZO1, DTR1, MBA1,
PCH2, NTC20, RPS9B, RIM2, MED8, AIM4, MSI1, TAF5, KTR4, BEM1, LDH1, KTR3, DUR12, ERV15, NGR1, SDS24, HPC2, YBP1, YBR220C, PCS60, TDP1, YBR225W, MCX1, ROT2, ARC40,
PRP5, GPX2, ISW1, RRT2, ENP1, ARO4, SPO23, MRPS5, DUT1, TRS20, RCF3, RGD1, TAE1, MIC12, SHM1, YPT10, REI1, BIT2, EFM2, HSM3, UBX7, PPS1, SAF1, DUG2, SSH1,
YBR284W, YBR287W, APM3, SNF5, CTP1, VBA2, SUL1, PCA1, PHO89, COS2, VBA3, CHA1, HIS4, AGP1, YCL021W-A, LEU2, YCL001W-A, YCL001W-B, SRD1, HSP30, COS7, MPH2, AAD4, YDL241W, LRG1,
GUD1, AIM6, PHO13, YPD1, GYP7, MFG1, OST4, BRE4, PTP1, HO, GCS1, WHI4, HBT1, FMP45, CDC13, TIM22, GDH2, YDL211C, UGA4, CWC2, NHP2, GLE1, HEM3, RTN2, ACK1,
TRM8, YDL199C, SEC31, NUS1, RPL35A, UFD2, RBS1, YDL186W, VMA1, PCL9, AIR2, SFA1, NRP1, CDC36, CDC9, ENT1, YDL159W-A, STE7, CLB3, ATG9, LDB17, COP1, YDL144C, CCT4, CRD1,
BPL1, SCM3, PPH21, SRF1, RPP1B, CDC48, YDL124W, SNA4, UBP1, YFH1, HEM25, CYK3, NUP84, YDL114W, RRP42, YDL109C, KIN28, PHO2, NSE4, QRI1, POL3, RPN6, PMT1, PMT5, UBX3,
NUR1, ASM4, LUC7, YDL086W, NDE2, SUB2, RPP1A, THI3, MDH3, VAM6, RXT3, AHK1, YET3, UBC9, TSR1, YDL057W, PBP4, SLC1, FAD1, PRP11, SIR2, NAT1, PUS9, SLM3, PRP9,
ARP2, DIA3, RPN4, CDC7, TSC13, NOP1, SLX5, YDL012C, PTC1, NTH1, MAF1, GAL3, PSF1, RAD61, KCS1, GCV1, DAS2, SES1, VPS54, REG1, MRH1, LYS14, EHD3, KRS1, ENA5,
BAP3, VMS1, DBF4, CDC34, PST1, YDR061W, LCB2, AIM7, RRG1, OCA6, DOA4, PAA1, IPT1, SNF11, TPS2, PPH3, RAD55, PDC2, RRP8, TVP23, VTC5, ILT1, DNF2, GRX3, BMH2,
ARX1, STE5, SPO71, TMS1, TMN2, TRS85, YDR109C, PDS1, MRPL1, TMA64, APC4, VBA4, TRM1, DPB4, KIN1, ECM18, SWF1, MTC5, YDR131C, MRX16, YCF1, RGP1, DOP1, PEX7, SAN1,
TAF12, SWI5, EKI1, CTH1, ENT5, SAC3, SSY1, ACL4, SEC1, TRM82, SEC5, STB3, SUP35, ARG82, RSM24, SCC2, CDC1, ATC1, CCT6, SLY1, RVB1, NUP42, MSS116, REF2, CBS2,
RKM2, RAV2, COQ4, EBS1, UME6, GCD6, TCP1, SPR28, GTB1, YDR222W, HTA1, PCF11, IVY1, COX20, PRP42, FMN1, MRPL7, SEC26, YDR239C, SNU56, AMD2, PRP28, PEX5, MNN10, TRS23,
YDR249C, PAM1, BTT1, RMD5, CTA1, RKM4, YDR262W, DIN7, AKR1, PEX10, HEL2, CIA1, MSW1, RNH202, RRP45, PHM6, MRX10, GCN2, DPP1, HRQ1, SRP101, SSD1, DPL1, PRO1, CFT1,
RSC3, CPR5, HNT2, PFU1, PMT7, PIB1, RAD34, HIM1, YFT2, SWA2, MRPL35, YSP2, PEX3, UBX5, GPI8, RQC1, MRPS28, YDR338C, FCF1, YDR341C, YPS7, ATP22, YPQ2, TRR1, GGA1,
BCP1, TFC6, ESC2, CDC40, KEI1, YPR1, DXO1, PHO92, BCS1, ARH1, RGA2, ARO10, YRA1, RPP2B, ATO3, CIN10, SAC7, UBA2, IAT4, SPT3, RPT3, SXM1, NCB2, HPT1, MRP20,
PDR15, ADE8, SIZ1, ERD1, YDR415C, SYF1, RAD30, SIP1, RPN9, BNA7, CYM1, GPI17, PPM1, PPZ2, THI74, LRS4, SSN2, YDR444W, ECM11, UTP6, HEH2, PFA5, MFA1, MRPL28, STP1,
SPP41, PKH3, UGO1, YDR476C, SNF1, PEX29, DIG2, PHO8, CWC21, KRE2, VPS52, VPS72, VPS60, PAC11, PKH1, MZM1, PUF6, SEC20, LCD1, RPL37B, LPP1, PSP1, GMC1, SDH7, GRX2,
URC2, SPS2, AGE1, RBA50, PAD1, FDC1, YDR541C, YEL075C, YEL073C, DLD3, AVT2, NPR2, HAT2, POL5, RPL12A, MAK10, TCA17, GLY1, GTA1, YEF1, RAD23, UTR5, HYP2, MCM3, SPF1,
ECM10, VMA3, YEL025C, GEA2, PXP1, MMS21, GTT3, NPP2, EDC3, VAC8, YEA6, VAB2, YEA4, WBP1, MNN1, NUG1, PAC2, SEC3, NTF2, TIR1, PRP22, BUD25, FAA2, BIM1, AFG3,
SBH2, GPA2, RPN3, GCD11, CHO1, GAL83, MIG3, YPT31, FIR1, PHM8, KRE29, HVG1, YER039C-A, GLN3, YEN1, SAP1, TPA1, JHD1, HOM3, PIC2, HIS1, PET117, PCL6, FCY21, FCY22,
CEM1, VHR2, MOT2, VTC1, ALD5, YER076C, MRX1, AIM9, UTP7, LDM1, AIM10, PTC2, AIM11, PRS2, UBC6, AST2, RPS8B, SSA4, RTT105, NUP157, MAM1, GLE2, FLO8, LSM4, TMN3,
BOI2, SPR6, SLX8, AVT6, SCS2, GLO3, YCK3, DSE1, RSP5, VFA1, SAK1, PMD1, YER134C, YER137C, YER138W-A, EMP65, DDI1, UBP5, SPT15, UBP3, YER152C, BEM2, SPT2, RAD4, GCG1,
PAB1, DNF1, BCK2, CCA1, RPH1, ADK2, RAD3, BRR2, RAD24, TMT1, ECM32, DMC1, ISC10, FAU1, TOG1, YER186C, YER187W, YFL067W, YFL064C, SNO3, AAD6, AGP3, YFL051C, ALR2, SWP82,
EMP47, RGD2, SEC53, OTU1, LAM5, FET5, YFL040W, ACT1, RPL22B, MIL1, RIM15, HAC1, CAK1, BST1, YFL012W, HXT10, BLM10, VTC2, MSH4, DEG1, NIC96, YPI1, SAD1, YFH7, FAR7,
GCN20, UBP6, DCV1, YFR012W-A, IOC3, AIP5, ATG18, ROG3, PES4, LSB3, HIS2, ULI1, CDC14, RPL2A, RRT5, SAP155, ERJ5, IRC6, MRX20, CNN1, BNA6, RMD8, PRE4, RPN12, IRC7,
COS12, YGL262W, YPS5, YGL258W-A, VEL1, MNT2, ADH4, ZRT1, FZF1, RTG2, HFM1, RMR1, ZIP2, PDE1, RAI1, GUS1, ANK1, DOC1, CSE1, HAP2, MTO1, ADE57, SEC15, TAN1, EMC4,
SAP4, SHE10, OST5, MTC3, SDT1, COG1, EDC1, NIF3, MDM34, KIP3, CLG1, SKI8, NCS6, SPT16, CHC1, KEX1, MCM6, EMP24, MDS3, DSD1, GCN1, HOS2, IME4, TPN1, MND1,
ATG1, YGL176C, SAE2, BUD13, XRN1, NUP49, ROK1, SPO74, SUA5, HUR1, PMR1, CUP2, YIP5, AIM14, CDC43, PEX14, INO80, RPL9A, MRF1, GPI10, HUL5, YGL140C, FLC3, YGL138C, SEC27,
MRM2, SNT2, CEG1, RSM23, CWC23, SCS3, NAB2, PRP43, COQ8, CDC20, SNF4, YGL114W, SLD3, TAF6, MLC1, ARC1, VPS73, SEH1, LSG1, USE1, VPS45, PAN2, NUP145, NBP35, MF(ALPHA)2,
LCL3, GUP1, SCY1, MIY3, MPC1, KXD1, DBP3, RPL7A, MPS2, AFT1, NPY1, SGF73, MRH4, YBP2, PKP2, RAD6, GEP7, PRM8, TYW3, TIF4632, RPT6, ALG13, DST1, HEM2, OCH1,
SCW11, CWH41, GET1, JAC1, ATE1, BIL2, PDR1, SCL1, PMC1, RPN14, CDH1, ERP6, ERG26, EFM5, SWC4, CUL3, PRP18, NMA2, MCY1, UGA1, THG1, YGR026W, GSC2, TIM21, YGR035C,
CAX4, ORM1, KSS1, BUD9, RME1, UFD1, YGR054W, RSC1, PEF1, ADE6, COX18, SPT4, ROM1, ENV11, SMD1, PRP38, MRPL25, PEX8, PAC10, TWF1, TOM20, MRP13, NNF2, UTP22, PRP31,
DRN1, VAS1, RRP46, TPC1, ESP1, TEL2, MDR1, PCP1, SRB5, VOA1, CLB6, YGR111W, SHY1, DAM1, SPT6, YGR117C, NUP57, COG2, YGR122W, ASN2, VSB1, YGR126W, UTP8, PEX4, CAF130,
ECL1, RPL24B, GPC1, GTO1, CYS4, PTI1, CHO2, TIF4631, GTR2, MRPS35, CLC1, PUS6, PSD2, MSM1, YIP1, RBG2, ATF2, OKP1, UBR1, TYS1, PDX1, XKS1, SKI6, PMT6, ELP2,
YGR201C, ADE3, TDA10, TRX2, YGR210C, SLI1, RPS0A, GPI1, CCH1, CRM1, TOS2, PET54, AMA1, YGR226C, PHB2, PHO81, YHB1, SPG1, YGR237C, GCN5, COQ6, APL6, BUD32, SAY1, YGR266W,
FOL2, YTA7, SLH1, YGR273C, TAF1, RTT102, CWC22, SCW4, YOR1, UPA1, ERV29, ZUO1, MAL13, COS6, ARN2, ECM34, YHL042W, ARN1, MUP3, RPL8A, ECM29, NPR3, SPO11, AIM17, APM2,
MCO14, YHL017W, DUR3, RPS20, YLF2, YHL012W, PRS3, ETP1, YAP3, YHL008C, STE20, SHU1, MRP4, LAG1, HSE1, OSH7, LEU5, TCD1, NEM1, GPA1, STP2, TDA3, DIA4, ARD1, SPO13,
YSC84, YHR020W, ECM12, MAS2, THR1, RPN1, YHI9, PIH1, NEL1, BRL1, PUT2, RRF1, MSC7, INM1, YHK8, CIC1, MED6, FYV4, RPP1, PAN5, SSZ1, RRP3, DYS1, RRP4, TRM5,
OSH3, QNS1, PPE1, PTC7, YHR078W, IRE1, KSP1, STE12, NAM8, RTC3, GAR1, YNG2, MSR1, SFB3, GEP4, KIC1, SBE22, GRE3, YPT35, TRR2, CDC12, GGA2, CTM1, ERP5, UBA4,
APE4, BZZ1, DMA1, TOM71, ORC6, SET1, MSH1, EPT1, ANS1, YHS7, FUR1, ARP1, YHR131C, NSG1, YCK1, SPL2, ARO9, DSE2, RPC10, DCD1, IMP3, SKG6, PEX28, LAM1, REC104,
KEL1, TDA11, SOL3, DNA2, PRP8, CDC23, MTG2, DBP8, NMD3, ATG7, ENO2, STB5, SVP26, RGD3, GND1, SSP1, KOG1, IKI1, LNP1, EGD2, MDM31, NVJ1, RIX1, AIM18, AIM46,
RPN10, RPS4B, MNL1, SCH9, SKN7, CRG1, VTH1, SOA1, YIL165C, NIT1, AIM20, COA1, UBP7, RRD1, VPR1, ESL1, MCM10, RPL40A, SLN1, PAN6, SSL2, CCT2, AXL2, TMA108, FLX1,
RPL16A, CSM2, FKH1, ASG1, TAO3, MET18, STH1, AYR1, SIM1, QDR2, NUP159, SDP1, HOS4, SEC24, YIL108W, MOB1, XBP1, FYV10, BMT5, PRK1, LYS12, YIL092W, UTP25, ICE2, YIL089W,
AVT7, AIM19, KTR7, SDS3, AIR1, THS1, HOP1, PCI8, MAM33, RPS24B, SEC6, YIL067C, ARC15, YIL060W, MMF1, DFG10, NEO1, SYG1, PIG2, AGE2, PKP1, GVP36, APQ12, NOT3, CKA1,
CAP2, BCY1, ULP2, SSM4, YKE4, RPB3, RPL2B, VID28, BAR1, TIR3, EST3, FAA3, NAS2, INP51, YIL001W, SGN1, AIM21, PAN1, EGH1, PRI1, MSL1, VLD1, YAP5, FLO11, MRS1,
SEC11, DAL81, MND2, DAL4, DAL2, IRC24, HYR1, HXT9, REE1, IMA5, HXT8, OPT1, CBP1, NUC1, LAA1, NCE101, RCY1, ECM25, ACO2, UBP12, YJL193W, SOP4, RPS14B, RPS22A, SWE1,
ATG36, GON7, ATP12, ATG27, RPL17B, SWI3, KRE9, SET2, ERG20, HAL5, TPK1, YJL163C, HSP150, FAR1, VPS35, INO1, DAS1, SMT1, IDS2, SFH5, ROQ1, YUR1, TIF2, GLG2, RPS21B,
MRS3, YJL132W, AIM23, TRK1, PBS2, SPT10, GCD14, LSM1, YJL118W, PHO86, NCA3, CCT7, UTP10, GSH1, LSB6, CHS6, PHS1, MRPL49, BCK1, YJL027C, RRN7, APS3, BBC1, TPH3, CCT3,
VTC4, NOP9, CCT8, CTK2, CYR1, SYS1, PRE3, MPP10, SAG1, APL1, POL31, SUI2, MHO1, GPI14, TMA22, TES1, REC107, BNA1, RBH2, GEA1, RAV1, HUL4, MLO127, GEF1, URB2,
NUP85, POL32, VPS55, SSC1, TAH11, OSM1, RAD7, BFA1, YJR056C, CBF1, NTA1, RPA12, CCT5, ARP3, HAM1, NPA3, OPI3, HOC1, BNA2, YJR079W, ACF4, YJR084W, GRR1, FIP1, IME1,
YJR096W, YJR098C, YUH1, AIM25, RSM26, VPS25, SOD1, ECM27, YJR114W, ILM1, DMO1, IBA57, RPS5, YJR124C, ENT3, VPS70, EFM3, NMD5, MCM22, TTI2, IML1, HOM6, HIR3, YJR142W, HMS2,
BAT2, PGU1, YKL222C, MCH2, FRE2, COS9, SRY1, OXP1, YRA2, DOA1, SAC1, UBA1, STE6, ADD66, LOS1, EAP1, TOR2, PEX1, MST1, CNB1, HYM1, ASH1, SPE1, LOT5, PRS1,
STE3, ZRT3, TPO5, SNU114, NNK1, KKQ8, MRP49, PIR1, ELF1, RCN1, GPM1, DBR1, TGL1, CTK1, MRPL31, APL2, RMA1, MYO3, PMU1, PGM1, YPK1, RRN3, SSH4, DGR2, PRR1,
YKL106C-A, SEG2, YPF1, MTC2, BUD2, YKL091C, CUE2, CAB3, SRX1, TEF4, VMA5, DHR2, PSG1, LHS1, OSI1, YKL070W, NUP100, MPE1, NUP120, OAR1, DEF1, LPX2, ELM1, ANR2, DCW1,
PHD1, SPC42, PTM1, RGT1, AIM26, TUL1, TTI1, TFA1, TCD2, GPX1, PAN3, URA6, SKA1, MAK11, SPT23, RAM2, SWD2, HCS1, URB1, ARC19, UFD4, CAP1, BYE1, AUR1, VPS1,
PAP1, OSH6, ECM9, YKR005C, MEH1, RSC4, FOX2, FPT1, MIC60, HEL1, YKR018C, IRS4, ALY1, GCN3, BCH2, SAP190, GMH1, DAL80, CAF4, KAE1, SHB17, YKR045C, NAP1, TRK2, HFL1,
YSR3, DYN1, RHO4, UTP30, KTR2, OAF3, PAM17, BET3, SIS2, VPS501, TRZ1, MTD1, NUP133, HBS1, PRP16, OMA1, PXL1, SRL3, SKG1, SIR1, AYT1, GTT2, YLL054C, YLL053C, AQY2,
RPL8B, VPS13, PRP19, GRC3, YLL032C, HSP104, DPS1, BPT1, YEH1, LMO1, MMM1, SPO75, RTT109, DNM1, YLR001C, NOC3, CMS1, PAM18, RLP24, GAT3, PPR1, PML1, MEU1, POM34, PSR2,
YEH2, IRC25, SDO1, UBR2, SED5, ADE16, YLR030W, YLR031W, RIC1, STU2, YLR046C, FRE8, RPS0B, IES3, NRS1, SPT8, FRS1, BMT6, SND2, SPC3, XYL2, RGR1, LAM6, RFU1, FMP25,
SIC1, EMP70, ARP6, SMC4, CSF1, GAA1, GEP5, GIS3, IOC2, KIN2, HRT3, CHA4, ICT1, APC9, LCL2, SEN2, CCW12, HOG1, CFT2, MSL5, TML25, SRN2, YLR125W, APC2, DCN1,
ZRT2, ACE2, USB1, RRN5, DPH6, ACF2, SPE4, SMD3, STM1, YLR152C, ASP3-1, YLR156W, YLR162W, MAS1, SHH4, RPS31, IDP2, CBF5, YLR179C, VTA1, TOS4, MDL1, MMR1, NCW2, NMT1,
PBA1, COQ9, MSS51, QRI5, HMX1, ENT2, HRD3, PNP1, CLB4, TUB4, FRE1, CPR6, COA4, UCC1, YLR225C, BUR2, ADY4, LIP2, VPS34, CSC1, ARV1, GPN3, MAP1, CDD1, ERF2,
RCK2, YEF3, SSP120, CQD2, YLR257W, RPS28B, BOP2, YCS4, PIG1, DBP9, YSH1, ECI1, COQ11, MET17, STT4, UBC12, CDA1, CDA2, CDC25, SPH1, NKP2, TAD3, MMS22, SFH1, CWC24,
PEX30, CHS5, RPS25B, NUP2, SGD1, VRP1, SPO77, CIS1, LUG1, BUD8, TAL1, RSC2, ADE13, VPS38, DCR2, STE11, NMD4, YLR363W-A, MDM30, SSQ1, ARC18, ROM2, ELO3, VID22, STP3,
FBP1, CTF3, NAM2, VAC14, CCW14, ATP10, CST9, VPS33, AFG2, SKI2, DUS3, SFP1, SEI1, DUS4, UTP21, VIP1, CTR3, BER1, CDC73, YLR419W, URA4, DCK1, TDA5, MAG2, CRN1,
SEN1, ATG23, CNA1, ECM30, CAR2, MRPL4, SEC39, SIR3, VMA6, FPR4, LEU3, SST2, RIF2, PDP3, NBP1, GAB1, YLR460C, ERO1, COX14, RSC9, PHO84, GTR1, NAB6, ATR1, VAN1,
TAF8, DAT1, CTK3, BUL2, COQ5, PML39, URA5, NUP188, ARG81, TAF13, YML096W, RAD10, GIM5, PRE8, UFO1, ALO1, CFF1, BET5, HMG1, RPL6A, TCB3, COG8, DAK1, ERV41, SMA2,
TEM1, PIF1, NTE1, CMP2, IMD4, YML053C, PRM6, PRP39, VPS71, YMD8, CGI121, AMD1, RAD52, NDC1, USA1, YOX1, YML6, NSE5, APT1, UNG1, CVM2, OST6, PSP2, PPZ1, UBX2,
RAD33, ERG6, YAP1, GIS4, TRM12, YML003W, CDC5, TAF4, PLB1, CLU1, SEC59, YMR013W-A, STB4, MAC1, PEX12, YMR027W, HOF1, IMP2, MIH1, ARA2, MCM1, NUP116, CSM3, ERB1, STB2,
SAM37, AEP1, UBX4, AVO2, TVP18, ABF2, IRC21, NAM7, YMR084W, YMR085W, SEG1, PDL32, AIP1, UTP15, SNO1, SNZ1, MTG1, YMR099C, SRT1, LAF1, MYO5, HFD1, EUC1, MED11, FOL3,
ASC1, SPC24, SHH3, ASI1, ADE17, EPO1, STO1, DLT1, ECM16, POM152, DPI35, REC114, CIN4, RIM11, RPL13B, LDO45, SWP1, YIM1, NUP53, RIM13, YMR155W, TPP1, AIM36, ATG16, CVM1,
HLJ1, DNF3, INP2, MSS11, MME1, MLH1, CEP3, ALD2, HOT1, PAI3, SIP18, ECM5, SPT21, CTL1, GCV2, CIK1, CLN1, TOM40, INP1, PFK2, DML1, EFR3, CEF1, SCJ1, SKY1,
TRS130, ESC1, ERG8, FSH2, UBP8, MRE11, MTF1, PEP5, FUS2, RNH1, RNA1, TAF9, BCH1, CUS1, YHM2, RPL20A, GAD1, GTO3, YMR253C, GFD1, PET111, ROY1, TPS3, PPA2, URA10,
ZDS1, RCE1, BUL1, FCP1, PRM15, NGL2, HSH155, ABZ2, TDA1, HER2, PRC1, ADE4, YME2, GAS1, PSE1, UPA2, ELP6, YMR315W, YMR317W, ADH6, YMR321C, AAD14, RPD3, PEX6, EGT2,
PFA3, FIG4, LEM3, KRE1, VNX1, ABH1, HXT14, PFS2, PHA2, ATP11, DAL82, EMW1, RFA2, SKP2, STB1, MRPS18, BXI1, TOS6, MON2, PUS4, MID1, RFC3, PCL1, CAF40, SEC21,
HCH1, ERG24, BOR1, SEC2, PIK1, IST1, YIF1, POL2, ORC5, LTO1, DSL1, SIP3, FOL1, GIS2, RTC4, TEX1, MRPL17, NRD1, MPA43, RPA49, CRS1, VPS75, CWC25, SLA2, ZWF1,
SIN4, PDR16, ELA1, URE2, ATG4, POP1, ADE12, MGS1, PPN2, RAP1, VID27, MRX7, RIO2, SPS18, SPS19, PSY2, NNR1, GCR2, WHI3, SLZ1, SRP1, SWT21, UBP10, MRPL19, NPR1,
IPI3, TDA7, APC1, PSD1, FMP41, SKO1, YNL165W, RIA1, CBK1, YGP1, ASI2, PGA1, IGO1, NSG2, INN1, AAH1, THO2, SRV2, NAM9, YNL134C, KRE33, TOM22, CPT1, TEP1, FAR11,
NMA111, TOM70, DCP2, MLS1, INP52, POL1, AVT4, RAS2, APP1, YPT53, YNL092W, NST1, TCB2, SNN1, MKT1, SAL1, SWS2, MKS1, IMP4, MSK1, RNH201, FKH2, MTQ1, GCD10, ARP5,
VAC7, MSG5, COG5, SNI445, SFB2, SLM2, YNL046W, YIP3, COG6, YNL040W, BDP1, BCL1, YNL034W, YNL033W, SAM50, SSN8, EFM6, RCM1, HDA1, ARK1, YNL018C, PUB1, YNL011C, LST8, HRB1,
PET8, RLP7, CIT1, SWM2, VPS27, ATG3, LRO1, NRM1, CSE2, PRP2, PHO91, TIM23, ARE2, ATP23, YNR021W, SNF12, SEC12, BUD17, ZNG1, SSK2, PPG1, ABZ1, SOL1, ARC35, MRPS12,
RSM19, DBP6, ZRG17, MRX15, MVD1, AGA1, PET494, TRM112, FPK1, YNR048W, MSO1, LYS9, BRE5, POP2, NOG2, BIO5, BIO3, MNT4, PUL3, YNR064C, YNR065C, YNR066C, DSE4, YNR068C, BSC5,
PDR18, HXT17, COS10, YOL163W, CSS3, ENB1, FRE7, SPT20, PEX11, NOP8, RIB4, ARG8, RTC1, BSC6, MED7, HRT1, YOL131W, ALR1, VPS68, TRM13, HRP1, RRI2, MSN1, PAP2, YOL107W,
NDJ1, ITR2, SDD3, WRS1, COQ3, RFC4, TRM10, MSH2, HAL9, MPD2, DUF1, ADH1, IRA2, REX4, YOL075C, DSC2, THP1, SDH5, NBA1, NUF2, RTG1, RIB2, INP54, CRT10, APM4,
PRS5, MAM3, YOL057W, GPM3, THI20, PSH1, DDR2, GSH2, RRT8, LDS2, PSK2, PEX15, NTG2, NGL1, RPP2A, YOL036W, OPI10, LAG2, YOL024W, TSR4, DIS3, TAT2, TOS7, CMK2, IRC10,
YOL014W, HRD1, PLB3, RCL1, MDM12, COQ10, CSI2, SIN3, PFA4, IZH2, PHO80, RRP6, ALG6, YSP3, SGT2, YOR008C-A, YOR012W, RTS1, ROD1, AHC1, HST3, BUB3, STI1, EXO1, SHE4,
CYC2, CKB2, CUE5, WHI2, DBP5, RAT1, RSB1, NOB1, SGT1, LPL1, SLD7, CKA2, RPL3, CYT1, MSA1, ALG8, VAM10, GYP1, NRT1, DIA2, TCB1, YVC1, PTC5, ECM3, CMR2,
LEU9, INP53, TFC7, CEX1, RPO31, RPT5, RTC5, GCY1, PFY1, LEO1, UBP2, CAT5, IAH1, ADE2, AFI1, ORT1, YOR131C, VPS17, SIA1, ARP8, PNO1, MDM32, SMP3, MRPL23, RPB2,
ATG40, PDR5, ISN1, NFI1, PUP1, PET123, MTR10, YRR1, DDP1, GET4, SEY1, GLN4, LCB4, YRM1, ALE1, MPC54, DCI1, LAS17, SER1, GSP2, YOR186W, MSB1, IES4, SPR1, ULS1,
THI72, LIP5, MCA1, GEP3, NOC2, PTP2, NPT1, MGM1, STE4, SAS5, SPR2, RFC1, STE13, DSC3, ISU2, MKK1, KIN4, YOR238W, ABP140, MET7, PUS7, ENV9, CLP1, TUM1, TMA16,
SEC63, OSW1, TRE2, CDC31, RPT4, GCD1, DSE3, RBL2, PNT1, YOR268C, VPH1, TPO4, RIM20, HEM4, HUA2, MPD1, SNF2, YPK9, YOR292C, YOR296W, TIM18, MUM3, MBF1, RAX1, ISW2,
BIL1, MCH5, NOP58, SFG1, LDB19, PRO2, FRT1, SCD5, MIP1, MRS2, KRE5, UBC11, RPA43, RPA190, TYE7, MSC6, GDS1, HAP5, VTS1, PRT1, PRE10, PIP2, YOR365C, RPS12, MRS6,
NDD1, NUD1, RDR1, YOR385W, PHR1, FEX1, SAM3, SAM4, KAR9, DIP5, KEL3, FUM1, APM1, THI21, CLN2, BBP1, HFI1, VIK1, GYP5, RBD2, YPL245W, HUT1, SRP68, HSP82, ENV7,
RVB2, FAS2, YPL229W, CET1, NEW1, MMT2, GRE1, FLC1, PCL8, SAR1, CBP3, THI6, LEA1, PUS1, NIP7, IPL1, RKM1, TYW1, PGC1, TPK2, AFT2, YIG1, ETL1, DDC1, RSA1,
PRM3, MIY2, MF(ALPHA)1, MRN1, RTC6, RTT10, TCO89, CBC2, CUP9, SPT14, MRPL40, MEX67, ATG29, SET6, MLH3, SVS1, YPL162C, CDC60, AIM44, PRM4, KIP2, RRD2, PRP46, ATG5, FRK1,
UME1, RDS2, SPO19, TAF14, TBF1, NAN1, KAP120, RNY1, TFB2, MEI5, VPS30, DBP1, BEM3, PEX25, CAR1, GDE1, CQD1, SYH1, MSD1, FMP30, ELP4, ATG21, MGR2, MSY1, PNG1,
EEB1, SEC62, SSU1, RLM1, YDC1, SEC16, BRO1, SEN54, RPL21B, YPL077C, GPI2, GCR1, BTS1, YPL068C, HTC1, RGL1, VPS28, CWC27, TIM50, SGF11, ELC1, SSN3, ISM1, EGD1, PMA2,
SRL4, SVL3, PHO85, TRM44, SUV3, MET12, RAD1, VTC3, CTF19, CIP1, TAF3, RQC2, TFC8, NCR1, AEP3, SNF8, HAT1, CIT3, YPR003C, HAA1, RPA135, MRX21, MCM4, AGC1, SDD4,
EAF3, YME1, CCL1, ATH1, YPR027C, APL4, SRO7, ARP7, VMA13, ERV2, TIF5, RPL43A, MSF1, TAH18, ATG11, MAK3, NHP6A, SMK1, SEC8, BRR1, UBA3, ISA2, SPE3, MED1, YPR071W,
NOT5, GRS2, YPR084W, ASA1, SUA7, SRP54, YPR089W, NVJ2, ASR1, TMH18, PRE2, FHL1, ISR1, YTH1, GLD1, RPC40, DBF20, ALE2, RGC1, RRG8, HOB2, MRI1, CLB2, CLB5, THI22,
AXL1, YLH47, YPR127W, ANT1, NAT3, CTF4, RRP9, NOC4, NCE102, SUE1, URN1, MAY24, SGV1, ORC4, MMS1, JIP5, BSP1, YPR172W, CSA1, DPB2, BET2, PRP4, SEC23, DPM1, ATG13,
HPA2, OPT2, SGE1, ARR1, ARR2, ARR3, BDH2, CNE1, PEX22, ACS1, OAF1, AIM2, GEM1, GCV3, RBG1, FUN19, PRP45, MYO4, FRT2, SAW1, DRS2, FUN26, CCR4, ATS1, LDS1,
PSK1, TPD3, NTG1, DEP1, SPO7, FUN14, SSA1, EFB1, VPS8, TFC3, NUP60, ERP1, SWD1, RFA1, ADE1, CDC15, DFP1, UIP3, DFP2, PRM9, PHO11, PKC1, SEA4, RTG3, SFT2,
ECM21, BNA4, BRN1, MRX3, SCS22, AVT5, TEL1, RPL23A, BOI1, CDC27, NUP170, ATG8, ILS1, SSA3, AAR2, AST1, PRS4, SKT5, IAI11, PTH2, PTC3, PIN4, SEC17, EDE1, APL3,
POL12, STU1, SHE1, RPL19B, RRN10, NCL1, PIM1, RFT1, APN2, PEP1, LAA2, HIR1, SLA1, PDR3, HTB2, RER2, GPI18, FLR1, IPP1, YBR013C, MNN2, KAP104, GAL7, GAL10, GAL1,
FUR4, OLA1, YPK3, CDS1, RKM3, RPL4A, HMT1, CSG2, SCO1, FAT1, CST26, QDR3, TCM62, ZTA1, FMP23, REB1, YBR053C, YRO2, PRP6, MRX18, MUM2, UBP14, AKL1, ORC2, TRM7,
BAP2, TAT1, PFF1, ECM8, RPG1, SEC18, SPT7, IST2, RFC5, POL30, TOK1, GWT1, DPB11, EXO70, ALY2, TAX4, IML2, ARP4, PRY3, JEM1, YJL070C, UTP18, YJL068C, MPM1, DLS1,
LAS21, YHC3, ZAP1, PEP8, YJL052C-A, TDH1, IRC8, MTR4, RTT101, AIM22, YJL043W, NSP1, NUP192, LOH1, IRC18, SNX4, KAR2, HCA4, VPS53, ECM19, NFT1, YAR009C, YAL067W-A, YBR182C-A, YBR196C-A,
YBR200W-A, YBR219C, YBR298C-A, TYC1, YDR169C-A, YDR182W-A, YDR246W-A, YDR316W-B, LYS20, IMP21, YER078W-A, YER175W-A, YER188C-A, MIN10, YGL188C-A, YGL041C-B, YGR035W-A, YGR204C-A, YHL015W-A, YHL009W-A, YHR022C-A, YHR050W-A, YHR086W-A, NBL1, YIR021W-A,
YIL134C-A, YJL136W-A, YIR018C-A, DPI8, YJR151W-A, YKL183C-A, YKL068W-A, YLL006W-A, YLL066W-B, YLR154C-H, YLR361C-A, YLR406C-A, ERI1, YLR466C-B, YMR001C-A, YML100W-A, YMR030W-A, YSF3, YMR175W-A, MIN3, YMR230W-A, YMR272W-B, YNL277W-A, DGR1, YNL067W-B,
SLO1, YNL042W-B, YOL164W-A, YOL166W-A, YOL097W-A, MIP6, YOL019W-A, YOL013W-B, YOR011W-A, YOR032W-A, YOR161C-C, YOR293C-A, YOR316C-A, YOR376W-A, YOR381W-A, YOR394C-A, YPL152W-A, YPL119C-A, YPR108W-A, YAR035C-A, YBL005W-A, YBL101W-A, YBL071C-B, YBR196C-B, YBR072C-A,
YBL008W-A, YBL101W-B, YBL101W-C, YDR261C-D, YDR261W-B, YGR174W-A, YHR214C-D, YHR214C-E, YOR034C-A, YOR192C-C, YPR159C-A

Microarray analysis - WT vs TF Deletion (indirect evidence; Sanz 2012, PMID 22621902). Strain BY4741. Condition: Grown overnight in YPD liquid media at 220 rpm and 24°C to an OD600 ~ 0.8–1. The culture was refreshed to OD600 = 0.2 in YPD, grown for an additional 2 h. Transcription factor gene deletion. Genes negatively regulated (371):
VID24, RAD16, ATG42, SMP1, YPC1, MCM7, COS111, MET8, OM14, THI2, MAL33, MAL32, VAC17, KRR1, MIC10, SPB1, PBN1, LRE1, APA1, KTA1, POF1, EMC1, MGR1, PDI1, GLK1,
ATG22, LSB5, MXR2, STE50, BIK1, HBN1, KCC4, NFS1, BUD3, GBP2, ILV6, STP22, LDB16, YCL002C, RER1, CDC10, YCP4, SAT4, CWH43, MAK32, PET18, MAK31, YCR023C, SLM5, NPP1,
RHB1, RIM1, SYP1, RPS14A, SNT1, ELO2, RRP43, RBK1, PHO87, TAF2, YCR043C, PER1, IMG1, BUD23, ARE1, ACL1, RSC6, PWP2, YIH1, TAH1, TVS1, BUD31, SED4, CPR4, IMG2,
RSA4, SSK22, SOL2, ERS1, FUB1, PAT1, AHC2, TRX3, CSM1, YCR087C-A, ABP1, CDC39, CDC50, SOR2, PRR2, SNF3, INH1, DLD2, YDL129W, HNT1, TMA17, MRK1, KNH1, STP4, ATP16,
MLG1, PST2, CPP3, NRG1, HEM13, UBC5, GIS1, NUM1, ADR1, YAP6, SWM1, MTH1, SUR2, ATP5, IZH1, EMI2, GRH1, QCR7, HSP31, DSF1, HPA3, PRB1, SOM1, PCM1, IES6,
CYC7, UTR4, RIP1, GLC3, HEM14, YER034W, MXR1, ERG28, ACA1, ARG56, RNR1, SER3, DOT6, MET6, SHC1, SPI1, YER158C, AQY3, RPO41, HSP12, CMK1, MET10, QCR6, HXK1, MIG2,
COX13, COX4, STR3, RCK1, MET13, PYC1, OLE1, RIM8, MIG1, MTL1, SCM4, ERG25, GCD2, PIL1, PDC6, ASK10, CLD1, TPO2, THI4, RTS3, ERG1, TIM13, CRH1, MPC3, LSC2,
SOL4, MGA1, RIE1, ENO1, BIO2, IMA1, DFP4, GUT1, ERG11, RRM3, NCP1, FSH1, COX6, HXT4, YHR112C, SUC2, POT1, GUT2, POG1, SGA1, RNR3, FIS1, EFM4, YIL055C, GPP1,
YIR016W, MET28, PEX2, MNN5, RBH1, QCR8, ALB1, SET4, MEF2, RNR2, MET3, ANB1, MNN14, MIR1, NNF1, YJR115W, TDA4, ATP2, RSF2, MET5, DAN1, JEN1, KTI12, HAP4, GFA1,
CWP2, CWP1, MBR1, MDH1, MSN4, ATP7, MET14, GAP1, UTH1, YKR075C, UBP11, BAS1, MMP1, TPO1, EMA19, SUL2, AHP1, GID11, RNH203, YLR177W, ECM22, DCS1, RSO55, ATP14, YLR297W,
ACO1, ATG39, MID2, DIC1, YML131W, CUE4, TSL1, RPM2, ATP18, HUG1, AIM34, HXT2, SOK2, SPO20, MSN2, AAC1, ARG7, GAT2, DDR48, YMR181C, YMR196W, YMR206W, ORA1, ADG3, COA6,
FAA4, HOR7, COX7, YMR265C, RSN1, CAT8, SCW10, ERR3, MET2, GOR1, ALP1, YNL234W, YNL208W, MDG1, YNL146W, ESBP6, CYB5, TOM7, AQR1, COX5A, KTR5, ATO2, YNR014W, COQ2, HPF1,
GRE2, MDH2, MCH4, SHR5, PHM7, ATP19, TIR2, AUS1, CIN5, YOR062C, CRC1, PNS1, HER1, WTM1, HES1, SRL1, FAA1, PDR10, PYK2, PUT4, CIR2, ALD4, ATF1, YOR389W, YPL278C,
SSO1, USV1, FMP40, GUP2, POC4, RPL33A, ODC1, YPL088W, MOT1, ALD6, LSP1, ULA1, HAL1, ICL2, CMR3, ATP20, ROX1, MET16, GDB1, QCR2, AQY1, FLC2, CYC3, YAT1, YAR068W,
ATP1, PRX1, COR1, ECM13, PET9, YBL029C-A, ACH1, ATP3, RFS1, NRG2, ALG14, MIS1, RPL19A, YBR085C-A, ARG3, YCL012C, YGL007C-A, CMC4, VMA9, COA2, SPO24

Microarray analysis - WT vs TF Deletion (indirect evidence; Sanz 2012, PMID 22621902). Strain BY4741. Condition: Grown overnight in YPD liquid media at 220 rpm and 24°C to an OD600 ~ 0.8–1. The culture was refreshed to OD600 = 0.2 in YPD, grown for an additional 2 h in the presence of 30 µg/ml of Congo Red. Transcription factor gene deletion. Genes negatively regulated (346):
MUD1, SLI15, ICS2, SSE2, SMP1, YBR184W, MCM7, PBP2, HIS7, SPO23, RCF3, MIC12, PCA1, RRP7, RRT12, ARE1, ACL1, YIH1, TUP1, YCX1, HEM3, GID12, UGX2, SFA1, NRP1,
YDL159W-A, COP1, YDL144C, SYO1, YDL057W, EHD3, LCB2, SED1, MRPL1, DPB4, RUB1, PEX7, MKC7, GIR2, ENT5, RPA14, SEC7, CDC1, MSC2, EBS1, SIR4, SEC26, RKM4, SUM1, PEP7,
YCG1, SVF1, PAL1, TRP4, CNL1, RPL12B, TOM1, GRH1, RBA50, CAB1, CAN1, RAD23, EDC3, GLC3, YEA6, GAL83, GLN3, ERG28, ACA1, VTC1, AIM11, UBC6, LCP5, COX15, FET5,
GAT1, HSP12, SAP155, PRE4, GUS1, KAP114, XRN1, AMS1, NSA1, SPC105, MNP1, RPL30, TRP5, PUF4, NQM1, YGR045C, UFD1, UPF3, PAC10, PRP31, VOA1, CLD1, SYF2, YIP1, YGR210C,
ZPR1, COQ6, MAL13, COS8, GUT1, GOS1, NPR3, APM2, STE20, TDA3, VPS29, YHR020W, THR1, PAN5, HXT4, CDC12, BZZ1, CIA2, YCK1, PEX28, RTT107, PTH1, SCH9, ATG32, RPI1,
FMC1, RSM25, EFM4, YIL060W, SSM4, MET28, DAL3, MGA2, ELO1, INO1, YAK1, YUR1, YJL132W, PBS2, LSM1, YJL118W, PHO86, YJL107C, PET130, CCT3, SPC1, TAH11, CBF1, LIH1, PXP2,
VPS70, YKL222C, YRA2, SDS22, ZRT3, TGL1, RCI50, RMA1, SSH4, SRP21, VPH2, SBA1, ABF1, PSG1, FBA1, OAR1, MDM35, UGP1, YKL033W-A, MET14, YPT52, YKR018C, UTH1, OAF3, ECM4,
HSU1, YLL053C, VPS13, RIX7, ORC3, NOC3, THI73, PPR1, STU2, ERG3, SHM2, FRS1, ERG27, APC9, TIS11, SLS1, MMR1, PEX13, ADY4, THI7, NDL1, YPT6, RED1, PDR8, MET17,
TMA10, ATG33, BER1, CDC73, TDA5, CNA1, MRPL4, LEU3, YLR460C, ATR1, URA5, TSL1, FPR3, ITT1, ERV41, SMA2, PRP39, RCF1, YAP1, YML003W, PLB2, EIS1, STB2, PDS5, YMR090W,
SNZ1, MTG1, YKU80, SHH3, PKR1, HLJ1, FPY1, DSK2, ABZ2, GOT1, ADE4, MDJ2, TOS6, GIS2, RPA49, KEX2, URE2, IES2, SPS18, SRP1, MLS1, CYB5, YPT53, YNL092W, MSG5,
COX5A, GPI15, BCL1, SSN8, RCM1, BIO5, BIO4, YNR065C, SPT20, GAS4, RPL25, COQ3, IRA2, REX4, CMK2, SGT2, UFE1, LPX1, PTC5, MDM32, YRR1, GLN4, TUF1, DED1, GEP3,
HER1, SRL1, PNT1, TPO4, RDL1, RAX1, COT1, PMT3, MRS2, PYK2, RAD17, MRS6, GPB1, NDD1, FIT2, FRE5, YPL278C, HFI1, HRR25, UIP4, YPL150W, PXA1, VPS30, IDI1, YPL088W,
YTA6, CIT3, MCM4, GLN1, ISA2, LTP1, PIS1, MRI1, CTR1, SPN1, BSP1, YPR172W, CSA1, BDH2, ACS1, MYO4, NTG1, EFB1, PET112, NUP170, PET9, ACH1, HMT1, PRP6, SPT7,
SIP4, TRL1, ALY2, YBR221W-A, TYC1, YCL012C, YDR316W-B, YGR121W-A, YLR154W-E, HSK3, YLR312C-B, YML054C-A, MIN3, YMR272W-B, AMK1, YOL013W-B, YOR376W-A, YAL037C-A, YBL101W-A, YBL071C-B, MNC1
